Organism: Paucimonas lemoignei (Pseudomonas lemoignei)

Member: Glycerol-3-phosphate dehydrogenase [NAD(P)+], gene gpsA, UniProt Q59680, EC 1.1.1.94
  dihydroxyacetone phosphate + NADH + H(+) => sn-glycerol 3-phosphate + NAD(+) [RHEA:11092]
  dihydroxyacetone phosphate + NADPH + H(+) => sn-glycerol 3-phosphate + NADP(+) [RHEA:11096]
  Location: Cytoplasm
  Evidence for the pathway: by sequence model

Pathway: glycerophospholipid metabolism (membrane lipid metabolism) in Paucimonas lemoignei (Pseudomonas lemoignei).
